One subsystem of OptFlux repository model iAP358, a genome-scale metabolic model of an organism that the file does not name: 9 reactions.

- D-galacturonate <-> D-tagaturonate in the cytoplasm. uxaC, no gene assigned.
- D-tagaturonate + H(+) + NADH <-> D-altronatete + NAD(+) in the cytoplasm. uxuB, no gene assigned.
- D-fructuronate + H(+) + NADH <-> NAD(+) + D-mannonate in the cytoplasm. uxuB, no gene assigned.
- D-mannonate <-> H2O + 2-dehydro-3-deoxy-D-gluconate in the cytoplasm. uxuA, no gene assigned.
- ATP + 2-dehydro-3-deoxy-D-gluconate <-> ADP + 2-dehydro-3-deoxy-D-gluconate 6-phosphate in the cytoplasm. kdgK, no gene assigned.
- 2-dehydro-3-deoxy-D-gluconate 6-phosphate <-> pyruvate + D-glyceraldehyde 3-phosphate in the cytoplasm. kdgA, no gene assigned.
- D-glucuronate <-> D-fructuronate in the cytoplasm. uxaC, no gene assigned.
- D-xylose -> D-xylulose in the cytoplasm. xylA, no gene assigned.
- ATP + D-xylulose -> D-xylulose 5-phosphate + ADP in the cytoplasm. xylB, no gene assigned.

Subsystem: Pentose and glucuronate interconversions